TRNA-queuosine biosynthesis in Prochlorococcus marinus (strain MIT 9313)

Class: tRNA modification

Member: S-adenosylmethionine:tRNA ribosyltransferase-isomerase, gene queA (PMT_0223), UniProt Q7V8V2, EC 2.4.99.17
  7-aminomethyl-7-carbaguanosine(34) in tRNA + S-adenosyl-L-methionine = epoxyqueuosine(34) in tRNA + adenine + L-methionine + 2 H(+) [RHEA:32155]
  Location: Cytoplasm
  Function: Transfers and isomerizes the ribose moiety from AdoMet to the 7-aminomethyl group of 7-deazaguanine (preQ1-tRNA) to give epoxyqueuosine (oQ-tRNA).
  Evidence for the pathway: by sequence model
Member: NADPH-dependent 7-cyano-7-deazaguanine reductase, gene queF (PMT_1478), UniProt Q7V5R6, EC 1.7.1.13
  7-aminomethyl-7-carbaguanine + 2 NADP(+) = 7-cyano-7-carbaguanine + 2 NADPH + 3 H(+) [RHEA:13409]
  Location: Cytoplasm
  Function: Catalyzes the NADPH-dependent reduction of 7-cyano-7-deazaguanine (preQ0) to 7-aminomethyl-7-deazaguanine (preQ1).
  Evidence for the pathway: by sequence model
Member: Queuine tRNA-ribosyltransferase, gene tgt (PMT_1862), UniProt Q7TUM6, EC 2.4.2.29
  7-aminomethyl-7-carbaguanine + guanosine(34) in tRNA = 7-aminomethyl-7-carbaguanosine(34) in tRNA + guanine [RHEA:24104]
  Cofactors: Zn(2+)
  Evidence for the pathway: by sequence model
